The canonical IFNG/JAK/STAT pathway
The Two Faces of Interferon-γ in cancer. M. Raza Zaidi, et al. Clin Cancer Res. ;17(19):6118-6124. PMC3186825, F1

The canonical IFN-γ/JAK/STAT pathway. Binding of IFN-γ dimers to the extracellular domain of the IFNγR1 receptor subunit leads to engagement of the IFNγR2 subunit, which causes JAK1 and JAK2 to cross-phosphorylate each other and the receptor subunits. The parallel STAT1 homodimers are then recruited to the receptors, and their phosphorylation converts the homodimers into an antiparallel configuration. The reoriented STAT1 homodimers translocate to the nucleus, where they bind to gamma activated sequence (GAS) sites on the primary response genes including IRF1. IRF1 subsequently activates a large number of secondary response genes, which carry out a range of immunomodulatory functions. The SOCS proteins serve as the major negative regulators of the IFN-γ pathway by inhibiting the phosphorylation of JAKs and STAT1. Dephosphorylation and acetylation of STAT1 homodimers revert them to parallel configuration and causes their exit from the nucleus.

Text mining of the figure suggests these Homo sapiens genes: GAST, TSTD1, IFNGR2, IRF1, IFNA1
